Relations of Homo sapiens SMPD1 in Comparative Toxicogenomics Database, through Pathway Commons
Gene-to-gene relations here were derived automatically, often by joining two papers through a shared chemical. They need not mean that one gene acts on the other.

SMPD1 changes the state of NFKB1 [PMID 9973483]; PLAT [PMID 11107162]; RELA [PMID 9973483]; SERPINE1 [PMID 11107162]; TP53 [PMID 25195822].
SMPD1 controls expression of IL6 [PMID 24951586].
SMPD1 controls production of ceramide.
SMPD1 has its expression controlled by INS [PMID 28628672]; NFE2L2 [PMID 25762726]; NOG [PMID 27188386].
SMPD1 is affected by 2,3,7,8-tetrachlorodibenzodioxine [PMID 19131362, 19770486, 23152189, 34747641]; 3-isobutyl-1-methyl-7H-xanthine [PMID 28628672]; Copper [PMID 31162603]; Lactic Acid [PMID 30851411]; N(alpha)-methyl-L-tryptophan [PMID 31054353]; Yessotoxin [PMID 30679557]; actinomycin D [PMID 25762726]; afimoxifene [PMID 21233418]; all-trans-retinoic acid [PMID 15498508]; amitriptyline [PMID 23770692]; aristolochic acid A [PMID 33212167]; benzo[a]pyrene [PMID 27901495]; bis(2-ethylhexyl) phthalate [PMID 31163220]; bisphenol F [PMID 28628672]; butanal [PMID 26079696]; calcitriol [PMID 26485663]; chelator [PMID 31162603]; cisplatin [PMID 27594783]; copper(II) sulfate [PMID 19549813]; cyclosporin A [PMID 20106945]; daunorubicin [PMID 19698806]; desipramine [PMID 15040013, 15781658]; dexamethasone [PMID 28628672]; diethyl maleate [PMID 25762726]; dioxygen [PMID 22535156].
SMPD1 is affected by dorsomorphin [PMID 27188386]; entinostat [PMID 26272509, 27188386]; estrogen [PMID 21233418]; ethylparaben [PMID 37690743]; fluoxetine [PMID 23770692]; hydrogen peroxide [PMID 20044591]; indometacin [PMID 28628672]; ivermectin [PMID 32959892]; lead(0) [PMID 28903495]; paracetamol [PMID 22230336, 33387578]; peroxynitrous acid [PMID 17498692]; phenethyl isothiocyanate [PMID 26678675]; quercetin [PMID 20596804]; quercetin 3,4'-dimethyl ether [PMID 21229608]; quercitrin [PMID 25193878]; sevoflurane [PMID 19572936]; silicon dioxide [PMID 25895662]; sorafenib [PMID 18787411]; tamibarotene [PMID 15498508]; temozolomide [PMID 31758290]; torkinib [PMID 30679557]; urethane [PMID 28818685]; valproic acid [PMID 23179753]; vorinostat [PMID 18787411].
SMPD1 is in a complex with NFE2L2.